EC 3.4.22.61: caspase-8 (BRENDA) (part 8 of 9)
Reaction: strict requirement for Asp at position P1 and has a preferred cleavage sequence of (Leu/Asp/Val)-Glu-Thr-Asp-/-(Gly/Ser/Ala)

Source tissue (continued):
- spermatozoon; Homo sapiens [Brugnon 2010]
- spleen; Mus musculus, Rattus norvegicus [Silva 2005, Beisner 2005, Fang 2010]
- spleen (expression at high level); Mus musculus [Sakamaki 1998]
- T-cell; Homo sapiens [Fernandes-Alnemri 1996]
- T-lymphocyte; Mus musculus, Homo sapiens [Silva 2005, Gajate 2009, Oberst 2011]
- T-lymphocyte (CD4+ and CD8+ T cells); Homo sapiens [Gupta 2009]
- T-lymphocyte (CD8+ T cell); Mus musculus [Dohrman 2005]
- testis; Mus musculus [Sakamaki 1998]
- THP-1 cell; Homo sapiens [Bai 2010b]
- thymus; Homo sapiens, Mus musculus [Boldin 1996, French 2009]
- thymus (expression at high level); Mus musculus [Sakamaki 1998]
- thyroid cancer cell; Homo sapiens [Chen 2010a]
- U-251 MG cell (increase in caspase-8 transcript levels and activity after irradiation); Homo sapiens [Afshar 2006]
- U-87MG cell (no change in activity after irradiation); Homo sapiens [Afshar 2006]
- U-937 cell; Homo sapiens [Ahmed 2010, Danelishvili 2010, Saavedra 2019]
- U2-OS cell; Homo sapiens [Cagnol 2010]
- umbilical vein endothelial cell; Homo sapiens [Jin 2009]
- umbilical vein endothelial cell (primary); Homo sapiens [Albrecht 2009]
- vascular system; Mus musculus [van Raam 2012]
- zygote; Mus musculus [Papandile 2004]

Post-translational modification:
- predicted as a non-secretory protein without a signal peptide; Megalobrama amblycephala [Sun 2015]
- phosphoprotein (as a potential cell migration/adhesion factor, c-src blocks activation of caspase-8 through phosphorylating caspase-8 at Tyr380); Homo sapiens [Zhao 2010]
- phosphoprotein (integrin-mediated adhesion promotes caspase 8 phosphorylation on Tyr380. Mutation of this site compromises localization to the periphery and the potentiation of cell migration); Homo sapiens [Barbero 2008]
- phosphoprotein (stimulation of motility with epidermal growth factor induces the phosphorylation of caspase-8 on Tyr380. Caspase-8 phosphorylation converts it from a proapoptotic factor to a cell motility factor that, through Tyr380, interacts with p85, an established cell migration component); Homo sapiens [Senft 2007]
- proteolytic modification (CD95 DISC-induced caspase-8 activity, mechanism, the long c-FLIP isoform, c-FLIPL, and the short c-FLIP isoform, c-FLIPR, inhibit caspase-8 processing at the DISC); Homo sapiens [Kober 2011]
- proteolytic modification (activation site is VETD); Homo sapiens [Thornberry 1997]
- proteolytic modification (bacterial expression generates a mature enzyme composed of two subunits, which are derived from the precursor by processing at Asp227, Asp233, Asp391 and Asp401); Homo sapiens [Srinivasula 1996]
- proteolytic modification (caspase proenzymes are induced to dimerize, and this dimerization leads to enzyme activation, mechanism of caspase 8 activation, detailed overview. In the case of caspase 8, dimerization is followed by interdomain cleavage events, first between the large and small subunits and subsequently between the large subunit and the prodomain. These cleavage events stabilize the caspase 8 homodimer and remove the prodomain, leading to formation of a fully active enzyme composed of two large and two small subunits); Homo sapiens [Oberst 2011]
- proteolytic modification (caspase-8 activation involves dimerization and subsequent interdomain autoprocessing of caspase-8 zymogens); Mus musculus [Pop 2011]
- proteolytic modification (caspase-8 is activated at the DISC, downstream of death-receptor signaling. Caspases-8 and -10 are recruited to the DISC as intact monomers and recruitment of the caspases to the DISC subsequently leads to their dimerization and activation through induced proximity, mechanism, overview. Human caspase-8 is cleaved twice in the intersubunit linker); Homo sapiens [van Raam 2012]
- proteolytic modification (caspase-8 is activated at the DISC, downstream of death-receptor signaling. Mouse caspase-8 only has one cleavage site in the ubunit linker); Mus musculus [van Raam 2012]
- proteolytic modification (caspase-8 is activated by homodimerization, which also leads to autoproteolytic processing of the enzyme into multiple smaller species); Homo sapiens [Ho 2009]
- proteolytic modification (caspase-8 is activated when procaspase-8 is cleaved subsequently from the recruitment of Fas associated protein with death domain, FADD, to the death-effector domain site of procaspase-8 during the oligomerization of death receptor and its ligand); Homo sapiens [Cheah 2009]
- proteolytic modification (caspase-8 is initially synthesized as a single-chain zymogen, procaspase-8, and activated by autocleavage at proteolytic sites Asp126, Asp216, Asp374, and Asp384 after recruitment to DISCs by N-terminal two tandem DEDs of procaspase-8. The proximity-driven dimerization of procaspase-8 is attributable to initiate autocleavage of procaspase-8 involving intra-dimeric and inter-dimeric attack); Homo sapiens [Zhao 2010]
- proteolytic modification (cleavage of pro-caspase-8, 54/52 kDa, to the active form of 18 kDa in TNF receptosomes); Homo sapiens [Edelmann 2011]
- proteolytic modification (derived from a single chain proenzyme); Homo sapiens [Fernandes-Alnemri 1996]
- proteolytic modification (ligation of the death receptor Fas, i.e. CD95, by Fas ligand results in cleavage of procaspase 8 with the consequent generation of active caspase 8); Homo sapiens [Carlucci 2009]
- proteolytic modification (procaspase-8 cleavage to active caspase-8); Mus musculus [Calafat 2009]
- proteolytic modification (procaspase-8 is activated by cleavage); Homo sapiens [Capper 2009]
- proteolytic modification (procaspase-8 is activated by cleavage to caspase-8); Homo sapiens [Anathy 2009]
- proteolytic modification (procaspase-8 is activated by cleavage to caspase-8, induced by TRAIL, inhibited by IRF-5); Homo sapiens [Hu 2009]
- proteolytic modification (procaspase-8 is activated by cleavage to the active caspase-8); Homo sapiens [Capper 2009]
- proteolytic modification (procaspase-8 is activated through two cleavage events that proceed in a defined order to generate the large and small subunits of the mature protease. The dimerization of procaspase-8 produces enzymatically competent precursors through the stable homophilic interaction of the procaspase-8 protease domain. These dimers are also more susceptible to processing than individual procaspase-8 molecules, which leads to their cross-cleavage. The separation of the large and small subunits renders the region between the large subunit and prodomain susceptible to further cleavage); Homo sapiens [Chang 2003]
- proteolytic modification (procaspase-8 is cleaved in the cytoplasm by active caspase-6 and also by active caspase-3. After exposure to etoposide, caspase-8 is processed to its p43/41 forms, which arise following cleavage between the large and small subunits this processing is almost completely inhibited by N-carbobenzyloxy-VAD-fluoromethyl ketone even the lowest concentration used, whereas the lowest concentration of M-791 causes a partial inhibition of the processing of caspase-8, this is not substantially increased by higher M-791 concentrations); Homo sapiens [Inoue 2009]
- proteolytic modification (procaspase-8 is cleaved to 41 and 43 kDA fragments, overview); Homo sapiens [Heo 2009]
- proteolytic modification (procaspase-8 is cleaved to active caspase-8 and an 11-kDa fragment); Homo sapiens [Bonofiglio 2009]
- proteolytic modification (procaspase-8 is cleaved to active caspase-8 producing active p41/p43 fragments); Homo sapiens [Albrecht 2009]
- proteolytic modification (procaspase-8 possesses weak protease activity which may allow it to cleave other procaspase-8 molecules when in close proximity); Homo sapiens [Chang 2000]
- proteolytic modification (proteolytic cleavage is required to fully activate caspase-8 so that it can cleave apoptotic substrates like caspase-3 and Bid. Dimerisation of procaspase-8 provides proteases only with a limited substrate repertoire limited to itself, probably caspase-10, and cFLIP); Homo sapiens [Kantari 2011]
- proteolytic modification (upon co-localization with Fas death domain, FADD, high, localized concentrations of procaspase-8 undergo autoproteolytic cleavage, releasing activated caspase-8); Rattus norvegicus [Guerleyen 2009]
- side-chain modification (both degradative and non-degradative ubiquitylation have central roles in the control of nuclear factor-kappaB activation, as well as caspase 8 and receptor-interacting protein kinase 1, RIPK1, signalling, overview. Caspase 8 is modified by non-degradative ubiquitin chains allowing the activation of a non-cleavable caspase 8 mutant. Dynamic ubiquitylation is at least partially responsible for controlling the activation of caspase 8 by FLICE-like inhibitory protein long, FLIPL); Homo sapiens [Oberst 2011]
- side-chain modification (caspase-8 polyubiquitination by the E3 ligase cullin-3 and its subsequent p62-dependent aggregation stabilises active caspase-8 and thereby positively regulates apoptosis); Homo sapiens [Kantari 2011]
- side-chain modification (ubiquitination is specific for caspase-8 in a CUL3-dependent manner. CUL3 is recruited to DISCs at the early stage of extrinsic apoptotic pathway to ubiquitinate caspase-8. Polyubiquitination of caspase-8 is partially ascribed to initiation and conformational changes in the activation process of procaspase-8); Homo sapiens [Zhao 2010]

Variants:
- Bid knockdown by lentiviral shRNA in PANC-1cells markedly attenuates caspase cleavage of caspase-8, -9, and -3 and cytotoxicity induced by obatoclax plus TRAIL; Homo sapiens [Huang 2009]
- H-358 cells are transfected with a dominant negative mutant for caspase-8, DNC8, in combination with either scrambled siRNA or netrin-1 siRNA, expression of a dominant negative mutant of caspase-8 does not reverse the effect of netrin-1 targeting with caspase-3 activity; Homo sapiens [Delloye-Bourgeois 2009]
- caspase-8-deficient cells and their transfectants express slightly decreased levels of Fas compared with wild-type cells; Homo sapiens [Kadohara 2009]
- homodimerization fully activates both mature caspase-8 and the site-2 mutant, but fails to activate variants containing noncleavable mutations at site-1. The caspase-8 site-1 mutant is incapable of binding Z-VAD-fluoromethylketone when introduced into caspase-8-null NB7 cells, and stimulated to die via the extrinsic pathway. Elimination of the autoprocessing site of caspase-8 abrogates its pro-apoptotic function while leaving its proliferative function intact. Non-cleavable caspase-8-FLIPL heterodimer has attenuated activity on most apoptotic substrates, but shows high activity on HDAC-7; Mus musculus [Pop 2011]
- short hairpin RNA knockdown of cIAP-1, cIAP-2, XIAP, and caspase 8 using a lentiviral vector in HuH-7 cells; Homo sapiens [Guicciardi 2011]
- silencing of endogenous interferon regulatory factor 5, IRF-5, gives about 70% decrease in TRAIL-induced caspase-8 activity; Homo sapiens [Hu 2009]
- stem-cell-like glioma cells are resistant to TRAIL/Apo2L and exhibit down-regulation of caspase-8 by promoter methylation, reexpression of caspase-8 by 5-aza-2'-deoxycytidine is not suffient to restore TRAIL sensitivity in stem-cell-like glioma cells; Homo sapiens [Capper 2009]
- transfection of wild-type Jurkat T cells with two different Casp8-targeting RNAi oligonucleotides leads to knockdown of caspase 8; Homo sapiens [O'Donnell 2011]
- transfection of wild-type MEFs with two different Casp8-targeting RNAi oligonucleotides leads to knockdown of caspase 8; Mus musculus [O'Donnell 2011]
- C360S (a caspase-8 inactive mutant, shows no LRRK2-induced neuronal death, knockdown of caspase-8 by siRNA blocks LRRK2-induced neurotoxicity and neurodegeneration); Homo sapiens [Ho 2009]
- D210A (site-directed mutagenesis, a solubilization mutant); Mus musculus [Pop 2011]
- D210A/D216A (cannot be cleaved to release death effector domains, overexpression inhibits the endothelial cell leukocyte adhesion molecule 1 promoter activation induced by Fas-associated death domain and receptor-interacting protein 1); Homo sapiens [Takahashi 2006]
- D216A (site-directed mutagenesis, a solubilization mutant); Mus musculus [Pop 2011]
- D223A (site-directed mutagenesis, a solubilization mutant); Mus musculus [Pop 2011]
- E396A (diminishes TRAF6 binding capacity); Homo sapiens [Bidere 2006]
- E417A (diminishes TRAF6 binding capacity); Homo sapiens [Bidere 2006]
- F122A/I128D (mutations in the N-terminal tandem death effector domains. Mutations markedly reduce the aggregation and improve the solubility); Homo sapiens [Shen 2015]
- F123Y (site-directed mutagenesis, a solubilization mutant); Mus musculus [Pop 2011]
- L122S (site-directed mutagenesis, a solubilization mutant); Mus musculus [Pop 2011]

Subunits:
- LRRK2, FADD, and caspase-8 are components of a multiprotein complex; Homo sapiens [Ho 2009]
- caspases can only be active as dimers, since neither the active site dyad nor the substrate pocket can be formed in the monomeric form, structure analysis and comparison of caspase-8 monomeric zymogen and the substrate-bound, fully-processed, caspase-8 dimer, overview; Mus musculus, Homo sapiens [van Raam 2012]
- the C- and N-terminal end are necessary to stabilize dimer of caspase-8 and induce separation of the large and small subunit; Homo sapiens [Zhao 2010]
- x * 41000 + x * 43000, cleaved caspase-8, SDS-PAGE; Homo sapiens [Heo 2009]
- x * 55820, calculated from amino acid sequence; Mytilus galloprovincialis [Zhang 2014]
- x * 55960, calculated from sequence; Megalobrama amblycephala [Sun 2015]
- x * 56180, calculated from amino acid sequence; Mytilus coruscus [Zhang 2014]
- dimer (1 * 41000-43000 + 1 * 18000, mature caspase-8, SDS-PAGE); Homo sapiens [Edelmann 2011]
- dimer (active form, SDS-PAGE); Homo sapiens [Fischer 2006]
- dimer (active form, SDS-PAGE, gel filtration); Homo sapiens [Boatright 2004]
- dimer (alphabeta, gel filtration); Homo sapiens [Liedtke 2006]
- dimer (caspase proenzymes are induced to dimerize, and this dimerization leads to enzyme activation. In the case of caspase 8, dimerization is followed by interdomain cleavage events, first between the large and small subunits and subsequently between the large subunit and the prodomain. These cleavage events stabilize the caspase 8 homodimer and remove the prodomain, leading to formation of a fully active enzyme composed of two large and two small subunits); Homo sapiens [Oberst 2011]
- dimer (caspase-8 activation involves dimerization and subsequent interdomain autoprocessing of caspase-8 zymogens, overview. The catalytic domain of caspase-8 is crucial for its activity in the context of activation by homodimerization); Mus musculus [Pop 2011]
- dimer (caspase-8 is activated by homodimerization, which also leads to autoproteolytic processing of the enzyme into multiple smaller species); Homo sapiens [Ho 2009]
- dimer (dramatical conformation changes of the linker region undergo in order to bring cleavage sites, Asp374 and Asp384, to the vicinity of catalytic residue Cys283 from other protomer during dimerization of procaspase-8); Homo sapiens [Zhao 2010]
- dimer (processed active enzyme, during dimerization, a loop containing a small helix translocates from the active site); Mus musculus [van Raam 2012]
- dimer (processed active enzyme, during dimerization, a loop containing a small helix translocates from the active site, mechanism, overview); Homo sapiens [van Raam 2012]
- monomer (1 * 52000-54000, procaspase-8, SDS-PAGE); Homo sapiens [Edelmann 2011]
- monomer (inactive form, SDS-PAGE); Homo sapiens [Fischer 2006]
- monomer (inactive form, SDS-PAGE, gel filtration); Homo sapiens [Boatright 2004]
- monomer (inactive zymogen, the monomeric form of caspase-8 has a typical caspase fold, consisting of a six-stranded beta sheet formed by five parallel and one anti-parallel beta strand, overview); Mus musculus, Homo sapiens [van Raam 2012]
- tetramer (alpha2beta2, 2 * 18000 + 2 * 11000, crystallographic data); Homo sapiens [Watt 1999]
- tetramer (dimer of dimers, separation of the large and small subunit after intra-dimeric cleavage in the linker region between the large and small subunit renders the linker region between the large subunit and the prodomain of caspase-8 susceptible for the further inter-dimeric cleavage. Under apoptotic stimuli, caspase-8 undergoes catalytic autocleavage to generate the proapoptotic mature tetramer to induce apoptosis); Homo sapiens [Zhao 2010]

Molecular weight:
- 11000 Da (alpha2beta2, 2 * 18000 + 2 * 11000, crystallographic data); Homo sapiens [Watt 1999]
- 18000 Da (1 * 41000-43000 + 1 * 18000, mature caspase-8, SDS-PAGE); Homo sapiens [Edelmann 2011]
- 18000 Da (alpha2beta2, 2 * 18000 + 2 * 11000, crystallographic data); Homo sapiens [Watt 1999]
- 18000 Da (cleaved caspase 8, SDS-PAGE); Rattus norvegicus [Fang 2010]
- 18000 Da (cleaved caspase-8, SDS-PAGE); Homo sapiens [Chattopadhyay 2010]
- 18000 Da (fragment of caspase-8 resulting from cleavage, SDS-PAGE); Homo sapiens [Kanehara 2005]
- 28000 Da (activated heterodimer, gel filtration); Homo sapiens [Liedtke 2006]
- 31000 Da (monomer, non-cleavable caspase-8, SDS-PAGE); Homo sapiens [Boatright 2004]
- 41000 Da (x * 41000 + x * 43000, cleaved caspase-8, SDS-PAGE); Homo sapiens [Heo 2009]
- 43000 Da (fragment of caspase-8 resulting from cleavage, SDS-PAGE); Homo sapiens [Kanehara 2005]
- 43000 Da (procaspase-8 shows two bands at 57000 and 43000 Da, SDS-PAGE); Homo sapiens [Chattopadhyay 2010]
- 43000 Da (x * 41000 + x * 43000, cleaved caspase-8, SDS-PAGE); Homo sapiens [Heo 2009]
- 54000 Da (monomer, pro-caspase-8, SDS-PAGE); Homo sapiens [Liedtke 2006]
- 55000 Da (monomer, pro-caspase-8, SDS-PAGE); Homo sapiens [Liedtke 2006]
- 55000 Da (pro-caspase-8, SDS-PAGE); Homo sapiens [Chan 2010]
- 55820 Da (x * 55820, calculated from amino acid sequence); Mytilus galloprovincialis [Zhang 2014]
- 56180 Da (x * 56180, calculated from amino acid sequence); Mytilus coruscus [Zhang 2014]
- 57000 Da (monomer, full-length unactivated form, SDS-PAGE); Homo sapiens [Kanehara 2005]
- 57000 Da (pro-caspase 8, SDS-PAGE); Rattus norvegicus [Fang 2010]
- 57000 Da (procaspase-8 shows two bands at 57000 and 43000 Da, SDS-PAGE); Homo sapiens [Chattopadhyay 2010]

References:
[Chang 2000] Chang, H.Y.; Yang, X. Proteases from cell suicide: functions and regulation of caspases (2000), Microbiol. Mol. Biol. Rev., 64, 821-846.
[Thornberry 1997] Thornberry, N.A.; Rano, T.A.; Peterson, E.P.; et al. A combinatorial approach defines specificities of members of the caspase family and granzyme B. Functional relationships established for key mediators of apoptosis (1997), J. Biol. Chem., 272, 17907-17911.
[Boldin 1996] Boldin, M.P.; Goncharov, T.M.; Goltsev, Y.V.; Wallach, D. Involvement of MACH, a novel MORT1/FADD-interacting protease, in Fas/APO-1- and TNF receptor-induced cell death (1996), Cell, 85, 803-815.
[Fernandes-Alnemri 1996] Fernandes-Alnemri, T.; Armstrong, R.C.; Krebs, J.F.; Srinivasula, S.M.; Wang, L.; Bullrich, F.; Fritz, L.C.; Trapani, J.A.; Tomaselli, K.J.; Litwack, G.; Alnemri, E.S. In vitro activation of CPP32 and Mch3 by Mch4, a novel human apoptotic cysteine protease containing two FADD-like domains (1996), Proc. Natl. Acad. Sci. USA, 93, 7464-7469.
[Sakamaki 1998] Sakamaki, K.; Tsukumo, S.I.; Yonehara, S. Molecular cloning and characterization of mouse caspase-8 (1998), Eur. J. Biochem., 253, 399-405.
[Watt 1999] Watt, W.; Koeplinger, K.A.; Mildner, A.M.; Heinrikson, R.L.; Tomasselli, A.G.; Watenpaugh, K.D. The atomic-resolution structure of human caspase-8, a key activator of apoptosis (1999), Structure Fold. Des., 7, 1135-1143.
[Srinivasula 1996] Srinivasula, S.M.; Ahmad, M.; Fernandes-Almeri, T.; Liwack, G.; Alnemri, E.S. Molecular ordering of the Fas-apoptotic pathway: the fas/APO-1 protease Mch5 is a CrmA-inhibitable protease that activates multiple Ced-3/ICE-like cysteien proteases (1996), Proc. Natl. Acad. Sci. USA, 93, 14486-14491.
[Chang 2003] Chang, D.W.; Xing, Z.; Capacio, V.L.; Peter, M.E.; Yang, X. Inerdimer processing mechanism of procaspase-8 activation (2003), EMBO J., 22, 4132-4142.
[Boatright 2004] Boatright, K.M.; Deis, C.; Denault, J.B.; Sutherlin, D.P.; Salvesen, G.S. Activiation of caspases-8 and -10 by FLIP L (2004), Biochem. J., 382, 651-657.
[Afshar 2006] Afshar, G.; Jelluma, N.; Yang, X.; Basila, D.; Arvold, N.D.; Karlsson, A.; Yount, G.L.; Dansen, T.B.; Koller, E.; Haas-Kogan, D.A. Radiation-induced caspase-8 mediates p53-independent apoptosis in glioma cells (2006), Cancer Res., 66, 4223-4232.
[Bidere 2006] Bidere, N.; Snow, A.L.; Sakai, K.; Zheng, L.; Lenardo, M.J. Caspase-8 Regulation by Direct Interaction with TRAF6 in T Cell Receptor-Induced NF-kappaB Activation (2006), Curr. Biol., 16, 1666-1671.
[Liedtke 2006] Liedtke, C.; Groeger, N.; Manns, M.P.; Trautwein, C. Interferon-alpha enhances TRAIL-mediated apoptosis by up-regulating caspase-8 transcription in human hepatoma cells (2006), J. Hepatol., 44, 342-349.
[Dohrman 2005] Dohrman, A.; Kataoka, T.; Cuenin, S.; Russell, J.Q.; Tschopp, J.; Budd, R.C. Cellular FLIP (long form) regulates CD8+ T cell activation through caspase-8-dependent NF-kappa B activation (2005), J. Immunol., 174, 5270-5278.
[Silva 2005] Silva, E.M.; Guillermo, L.V.; Ribeiro-Gomes, F.L.; De Meis, J.; Pereira, R.M.; Wu, Z.; Calegari-Silva, T.C.; Seabra, S.H.; Lopes, U.G.; Siegel, R.M.; Dosreis, G.A.; Lopes, M.F. Caspase-8 activity prevents type 2 cytokine responses and is required for protective T cell-mediated immunity against Trypanosoma cruzi infection (2005), J. Immunol., 174, 6314-6321.
[Beisner 2005] Beisner, D.R.; Chen, I.L.; Kolla, R.V.; Hoffmann, A.; Hedrick, S.M. Cutting edge: innate immunity conferred by B cells is regulated by caspase-8 (2005), J. Immunol., 175, 3469-3473.
[Takahashi 2006] Takahashi, K.; Kawai, T.; Kumar, H.; Sato, S.; Yonehara, S.; Akira, S. Roles of caspase-8 and caspase-10 in innate immune responses to double-stranded RNA (2006), J. Immunol., 176, 4520-4524.
[Fischer 2006] Fischer, U.; Stroh, C.; Schulze-Osthoff, K. Unique and overlapping substrate specificities of caspase-8 and caspase-10 (2006), Oncogene, 25, 152-159.
[Kanehara 2005] Kanehara, I.; Nakata, B.; Hirakawa, K. Caspase-8 is scarcely silenced and its activity is well correlated with the anticancer effect of tumor necrosis factor-related apoptosis-inducing ligand in gastric cancer cells (2005), Oncol. Rep., 14, 1249-1253.
[Papandile 2004] Papandile, A.; Tyas, D.; OMalley, D.M.; Warner, C.M. Analysis of caspase-3, caspase-8 and caspase-9 enzymatic activities in mouse oocytes and zygotes (2004), Zygote, 12, 57-64.
[Senft 2007] Senft, J.; Helfer, B.; Frisch, S.M. Caspase-8 interacts with the p85 subunit of phosphatidylinositol 3-kinase to regulate cell adhesion and motility (2007), Cancer Res., 67, 11505-11509.
[Barbero 2008] Barbero, S.; Barila, D.; Mielgo, A.; Stagni, V.; Clair, K.; Stupack, D. Identification of a critical tyrosine residue in caspase 8 that promotes cell migration (2008), J. Biol. Chem., 283, 13031-13034.
[Capper 2009] Capper, D.; Gaiser, T.; Hartmann, C.; Habel, A.; Mueller, W.; Herold-Mende, C.; von Deimling, A.; Siegelin, M.D. Stem-cell-like glioma cells are resistant to TRAIL/Apo2L and exhibit down-regulation of caspase-8 by promoter methylation (2009), Acta Neuropathol., 117, 445-456.
[Cheah 2009] Cheah, Y.H.; Nordin, F.J.; Tee, T.T.; Azimahtol, H.L.; Abdullah, N.R.; Ismail, Z. Antiproliferative property and apoptotic effect of xanthorrhizol on MDA-MB-231 breast cancer cells (2009), Anticancer Res., 28, 3677-3689.
[Calafat 2009] Calafat, M.; Larocca, L.; Roca, V.; Hauk, V.; Pregi, N.; Nesse, A.; Perez Leiros, C. Vasoactive intestinal peptide inhibits tumor necrosis factor-alpha-induced apoptotic events in acinar cells from non-obese diabetic mice submandibular glands (2009), Arthritis Res. Ther., 11, R53.
[Carlucci 2009] Carlucci, F.; Marinello, E.; Tommassini, V.; Pisano, B.; Rosi, F.; Tabucchi, A. A 57-gene expression signature in B-cell chronic lymphocytic leukemia (2009), Biomed. Pharmacother., 63, 663-671.
[Bonofiglio 2009] Bonofiglio, D.; Gabriele, S.; Aquila, S.; Qi, H.; Belmonte, M.; Catalano, S.; Ando, S. Peroxisome proliferator-activated receptor gamma activates fas ligand gene promoter inducing apoptosis in human breast cancer cells (2009), Breast Cancer Res. Treat., 113, 423-434.
[Inoue 2009] Inoue, S.; Browne, G.; Melino, G.; Cohen, G.M. Ordering of caspases in cells undergoing apoptosis by the intrinsic pathway (2009), Cell Death Differ., 16, 1053-1061.
[Huang 2009] Huang, S.; Okumura, K.; Sinicrope, F.A. BH3 mimetic obatoclax enhances TRAIL-mediated apoptosis in human pancreatic cancer cells (2009), Clin. Cancer Res., 15, 150-159.
[French 2009] French, C.J.; Spees, J.L.; Zaman, A.K.; Taatjes, D.J.; Sobel, B.E. The magnitude and temporal dependence of apoptosis early after myocardial ischemia with or without reperfusion (2009), FASEB J., 23, 1177-1185.
[Jin 2009] Jin, D.; Ojcius, D.M.; Sun, D.; Dong, H.; Luo, Y.; Mao, Y.; Yan, J. Leptospira interrogans induces apoptosis in macrophages via caspase-8- and caspase-3-dependent pathways (2009), Infect. Immun., 77, 799-809.
[Albrecht 2009] Albrecht, E.A.; Sarma, J.V.; Ward, P.A. Activation by C5a of endothelial cell caspase 8 and cFLIP (2009), Inflamm. Res., 58, 30-37.
[Hu 2009] Hu, G.; Barnes, B.J. IRF-5 is a mediator of the death receptor-induced apoptotic signaling pathway (2009), J. Biol. Chem., 284, 2767-2777.
[Kadohara 2009] Kadohara, K.; Nagumo, M.; Asami, S.; Tsukumo, Y.; Sugimoto, H.; Igarashi, M.; Nagai, K.; Kataoka, T. Caspase-8 mediates mitochondrial release of pro-apoptotic proteins in a manner independent of its proteolytic activity in apoptosis induced by the protein synthesis inhibitor acetoxycycloheximide in human leukemia Jurkat cells (2009), J. Biol. Chem., 284, 5478-5487.
[Anathy 2009] Anathy, V.; Aesif, S.W.; Guala, A.S.; Havermans, M.; Reynaert, N.L.; Ho, Y.S.; Budd, R.C.; Janssen-Heininger, Y.M. Redox amplification of apoptosis by caspase-dependent cleavage of glutaredoxin 1 and S-glutathionylation of Fas (2009), J. Cell Biol., 184, 241-252.
[Delloye-Bourgeois 2009] Delloye-Bourgeois, C.; Brambilla, E.; Coissieux, M.M.; Guenebeaud, C.; Pedeux, R.; Firlej, V.; Cabon, F.; Brambilla, C.; Mehlen, P.; Bernet, A. Interference with netrin-1 and tumor cell death in non-small cell lung cancer (2009), J. Natl. Cancer Inst., 101, 237-247.
[Ho 2009] Ho, C.C.; Rideout, H.J.; Ribe, E.; Troy, C.M.; Dauer, W.T. The Parkinson disease protein leucine-rich repeat kinase 2 transduces death signals via Fas-associated protein with death domain and caspase-8 in a cellular model of neurodegeneration (2009), J. Neurosci., 29, 1011-1016.
[Heo 2009] Heo, S.K.; Yun, H.J.; Park, W.H.; Park, S.D. Rhein inhibits TNF-alpha-induced human aortic smooth muscle cell proliferation via mitochondrial-dependent apoptosis (2009), J. Vasc. Res., 46, 375-386.
[Gupta 2009] Gupta, S.; Agrawal, S.; Gollapudi, S. Differential effect of human herpesvirus 6A on cell division and apoptosis among naive and central and effector memory CD4+ and CD8+ T-cell subsets (2009), J. Virol., 83, 5442-5450.
[Gajate 2009] Gajate, C.; Gonzalez-Camacho, F.; Mollinedo, F. Involvement of raft aggregates enriched in Fas/CD95 death-inducing signaling complex in the antileukemic action of edelfosine in Jurkat cells (2009), PLoS ONE, 4, e5044.
[Guerleyen 2009] Guerleyen, H.; Christiansen, H.; Tello, K.; Dudas, J.; Hermann, R.M.; Rave-Fraenk, M.; Hess, C.F.; Ramadori, G.; Saile, B. Irradiation leads to sensitization of hepatocytes to TNF-alpha-mediated apoptosis by upregulation of IkappaB expression (2009), Radiat. Environ. Biophys., 48, 85-94.
[Chattopadhyay 2010] Chattopadhyay, R.; Bhattacharyya, A.; Crowe, S.E. Dual regulation by apurinic/apyrimidinic endonuclease-1 inhibits gastric epithelial cell apoptosis during Helicobacter pylori infection (2010), Cancer Res., 70, 2799-2808.
[Ahmed 2010] Ahmed, K.; Wei, Z.L.; Zhao, Q.L.; Nakajima, N.; Matsunaga, T.; Ogasawara, M.; Kondo, T. Role of fatty acid chain length on the induction of apoptosis by newly synthesized catechin derivatives (2010), Chem. Biol. Interact., 185, 182-188.
[Cagnol 2010] Cagnol, S.; Chambard, J.C. ERK and cell death: mechanisms of ERK-induced cell death--apoptosis, autophagy and senescence (2010), FEBS J., 277, 2-21.
[Brugnon 2010] Brugnon, F.; Janny, L.; Communal, Y.; Darcha, C.; Szczepaniak, C.; Pellestor, F.; Vago, P.; Pons-Rejraji, H.; Artonne, C.; Grizard, G. Apoptosis and meiotic segregation in ejaculated sperm from Robertsonian translocation carrier patients (2010), Hum. Reprod., 25, 1631-1642.
[Chen 2010a] Chen, M.C.; Yu, C.H.; Wang, S.W.; Pu, H.F.; Kan, S.F.; Lin, L.C.; Chi, C.W.; Ho, L.L.; Lee, C.H.; Wang, P.S. Anti-proliferative effects of evodiamine on human thyroid cancer cell line ARO (2010), J. Cell. Biochem., 110, 1495-1503.
[Bai 2010b] Bai, X.; Kim, S.H.; Azam, T.; McGibney, M.T.; Huang, H.; Dinarello, C.A.; Chan, E.D. IL-32 is a host protective cytokine against Mycobacterium tuberculosis in differentiated THP-1 human macrophages (2010), J. Immunol., 184, 3830-3840.
[Danelishvili 2010] Danelishvili, L.; Yamazaki, Y.; Selker, J.; Bermudez, L.E. Secreted Mycobacterium tuberculosis Rv3654c and Rv3655c proteins participate in the suppression of macrophage apoptosis (2010), PLoS ONE, 5, e10474.
[Chan 2010] Chan, K.M.; Rajab, N.F.; Siegel, D.; Din, L.B.; Ross, D.; Inayat-Hussain, S.H. Goniothalamin induces coronary artery smooth muscle cells apoptosis: the p53-dependent caspase-2 activation pathway (2010), Toxicol. Sci., 116, 533-548.
[Fang 2010] Fang, X.; Feng, Y.; Wang, J.; Dai, J. Perfluorononanoic acid-induced apoptosis in rat spleen involves oxidative stress and the activation of caspase-independent death pathway (2010), Toxicology, 267, 54-59.
[Pop 2011] Pop, C.; Oberst, A.; Drag, M.; Van Raam, B.J.; Riedl, S.J.; Green, D.R.; Salvesen, G.S. FLIP(L) induces caspase 8 activity in the absence of interdomain caspase 8 cleavage and alters substrate specificity (2011), Biochem. J., 433, 447-457.
[Kantari 2011] Kantari, C.; Walczak, H. Caspase-8 and Bid: caught in the act between death receptors and mitochondria (2011), Biochim. Biophys. Acta, 1813, 558-563.
[van Raam 2012] van Raam, B.J.; Salvesen, G.S. Proliferative versus apoptotic functions of caspase-8 hetero or homo: the caspase-8 dimer controls cell fate (2012), Biochim. Biophys. Acta, 1824, 113-122.
[Kober 2011] Kober, A.M.; Legewie, S.; Pforr, C.; Fricker, N.; Eils, R.; Krammer, P.H.; Lavrik, I.N. Caspase-8 activity has an essential role in CD95/Fas-mediated MAPK activation (2011), Cell Death Dis., 2, e212.
[Edelmann 2011] Edelmann, B.; Bertsch, U.; Tchikov, V.; Winoto-Morbach, S.; Perrotta, C.; Jakob, M.; Adam-Klages, S.; Kabelitz, D.; Schuetze, S. Caspase-8 and caspase-7 sequentially mediate proteolytic activation of acid sphingomyelinase in TNF-R1 receptosomes (2011), EMBO J., 30, 379-394.
[Guicciardi 2011] Guicciardi, M.E.; Mott, J.L.; Bronk, S.F.; Kurita, S.; Fingas, C.D.; Gores, G.J. Cellular inhibitor of apoptosis 1 (cIAP-1) degradation by caspase 8 during TNF-related apoptosis-inducing ligand (TRAIL)-induced apoptosis (2011), Exp. Cell Res., 317, 107-116.
[Zhao 2010] Zhao, Y.; Sui, X.; Ren, H. From procaspase-8 to caspase-8: revisiting structural functions of caspase-8 (2010), J. Cell. Physiol., 225, 316-320.
[O'Donnell 2011] O'Donnell, M.A.; Perez-Jimenez, E.; Oberst, A.; Ng, A.; Massoumi, R.; Xavier, R.; Green, D.R.; Ting, A.T. Caspase 8 inhibits programmed necrosis by processing CYLD (2011), Nat. Cell Biol., 13, 1437-1442.
[Oberst 2011] Oberst, A.; Green, D.R. It cuts both ways: reconciling the dual roles of caspase 8 in cell death and survival (2011), Nat. Rev. Mol. Cell Biol., 12, 757-763.
[Zhang 2014] Zhang, D.; Wang, H.W.; Yao, C.L. Molecular and acute temperature stress response characterizations of caspase-8 gene in two mussels, Mytilus coruscus and Mytilus galloprovincialis (2014), Comp. Biochem. Physiol. B, 177-178, 10-20.
[Shen 2015] Shen, C.; Yue, H.; Pei, J.; Guo, X.; Wang, T.; Quan, J.M. Crystal structure of the death effector domains of caspase-8 (2015), Biochem. Biophys. Res. Commun., 463, 297-302 .
[Saavedra 2019] Saavedra, E.; Del Rosario, H.; Brouard, I.; Quintana, J.; Estevez, F. 6-Benzyloxy-4-bromo-2-hydroxychalcone is cytotoxic against human leukaemia cells and induces caspase-8- and reactive oxygen species-dependent apoptosis (2019), Chem. Biol. Interact., 298, 137-145 .
[Sun 2015] Sun, S.; Ge, X.; Zhu, J.; Zhang, W.; Zhang, Q. Molecular cloning, immunohistochemical localization, characterization and expression analysis of caspase-8 from the blunt snout bream (Megalobrama amblycephala) exposed to ammonia (2015), Fish Shellfish Immunol., 47, 645-654 .